1-(9Z-hexadecenoyl)-glycero-3-phosphate (cpd29076) in ModelSEED biochemistry

formula C19H37O7P, charge -2, mass 408.471

Synonyms: 1-palmitoleylglycerol 3-phosphate; C(16:1(9Z))-glycerol 3-phosphate; PA(16:1(9Z)/0:0)

Formed in:
- H2O [inside] + ATP [inside] + 1-(9Z-hexadecenoyl)-glycero-3-phosphate [inside] => ADP [inside] + Phosphate [inside] + H+ [inside] + 1-(9Z-hexadecenoyl)-glycero-3-phosphate [outside] (rxn27583, EC 3.6.3.1)
- 2 H+ + Glycerol-3-phosphate + 16:1-delta9-CoA <=> CoA + 1-(9Z-hexadecenoyl)-glycero-3-phosphate (rxn28967, EC 2.3.1.15)